MNXR202311: reaction in the MetaNetX namespace

Reaction: ectocarpin D = (15S)-hydroperoxy-(5Z,8Z,11Z,13E,17Z)-eicosapentaenoate + H2O
Mass and charge balanced.
Compounds:
- ectocarpin D (MNXM1378776; chebi:194365), C20H31O5, charge -1, SMILES CC[C@H](O)[C@@H]1C[C@@H](O)[C@H](O)[C@H]1/C=C\C/C=C\C/C=C\CCCC(=O)[O-]
- (15S)-hydroperoxy-(5Z,8Z,11Z,13E,17Z)-eicosapentaenoate (MNXM1378777; chebi:194369), C20H29O4, charge -1, SMILES CC/C=C\C[C@@H](/C=C/C=C\C/C=C\C/C=C\CCCC(=O)[O-])OO
- H2O (WATER; mnx:WATER), H2O, charge 0, SMILES [H]O[H]

The same reaction in each source database:
- Rhea 75627: (15S)-hydroperoxy-(5Z,8Z,11Z,13E,17Z)-eicosapentaenoate + H2O = ectocarpin D
